Ligand: Lcn3
Organism: Mus musculus
Protein name: Vomeronasal secretory protein 1

Receptors in cell-cell communication lists:
1. Lmbr1l (Protein LMBR1L): listed by Baccin 2020; secreted ligand; curators' verdict: not expressed; PMID 11287427